An enzyme class
Reactions measured:
- NAD+ + 2 Reduced glutathione <-> NADH + H+ + Oxidized glutathione
- NADP+ + 2 Reduced glutathione <-> H+ + NADPH + Oxidized glutathione

EC 1.8.1.7, glutathione-disulfide reductase (SABIO-RK enzyme)
Other names: glutathione:NADP+ oxidoreductase; glutathione reductase; glutathione reductase (NADPH); NADPH-glutathione reductase; GSH reductase; GSSG reductase; NADPH-GSSG reductase; glutathione S-reductase; NADPH:oxidized-glutathione oxidoreductase
Class: Oxidoreductases > Acting on a sulfur group of donors > With NAD(+) or NADP(+) as acceptor